A biochemical reaction

[Equation]
(R)-Lactaldehyde + NAD+ + H2O <=> (R)-Lactate + NADH + H+

[Compounds]
  H2O (C00001, H2O)
  NAD+ (C00003, C21H28N7O14P2)
  NADH (C00004, C21H29N7O14P2)
  H+ (C00080, H)
  (R)-Lactate (C00256, C3H6O3)
  (R)-Lactaldehyde (C00937, C3H6O2)

[Substrate-product pairs]
  NAD+ / NADH (RC00001)
  (R)-Lactate / (R)-Lactaldehyde (RC00242)

[Pathways]
  Pyruvate metabolism (map00620)
  Metabolic pathways (map01100)

This reaction is (R)-lactaldehyde:NAD+ 2-oxidoreductase.
KEGG reaction R01735

[Enzymes]
  2-oxoaldehyde dehydrogenase (NAD+) (EC 1.2.1.23)
